Complex: CUL2-ELOB-EGLN1-LIMD1-VHL complex
Species: Homo sapiens
Database: CORUM
Description: Endogenous VHL coprecipitates with elongin B, cullin 2, LIMD1 and PHD2 (EGLN1) in HEK293 cells. LIMD1 serves as linker for the association of PHD2 (EGLN1) with VHL and is necessary to repress HIF-1 activity.
Synonyms: CUL2-ELOB-LIMD1-PHD2-VHL complex
Functions: intracellular oxygen homeostasis; regulation of proteasomal protein catabolic process; regulation of cellular response to hypoxia; regulation of hypoxia-inducible factor-1alpha signaling pathway
Cell line: HEK293 cells; U2OS cells
Purification: anti bait coimmunoprecipitation; cosedimentation through density gradient
Reference: PMID 22286099

Subunits (5):
- CUL2 (cullin 2): Cullin-2
- EGLN1 (egl-9 family hypoxia inducible factor 1): Egl nine homolog 1
- ELOB (elongin B): Elongin-B
- LIMD1 (LIM domain containing 1): LIM domain-containing protein 1
- VHL (von Hippel-Lindau tumor suppressor): von Hippel-Lindau disease tumor suppressor
